Curated chemical-gene interactions, Comparative Toxicogenomics Database
Organism: Homo sapiens

The compound results in increased activity of protein:
- TRPA1, TRPV3 (PMID 29658714)

Compound: 2,3-dimethylphenol (MeSH C054067)
